Pathway figure: Targeted therapy of BCBM treatment
Paper: Breast cancer brain metastasis: insight into molecular mechanisms and therapeutic strategies. Yajie Wang, et al. Br J Cancer. 2021 Oct 12;125(8):1056-1067. PMC8505648, F4
Possible Homo sapiens genes, matched automatically to the figure's text: MTOR, VEGFA, CDK6, CDK4

Caption: Increased research into the molecular mechanisms of breast cancer brain metastasis has identified that, key molecule inhibitors such as PARP inhibitors, cathepsin S inhibitors, HER2/ERBB inhibitors, EGFR inhibitors; and pathway inhibitors such as VEGF pathway inhibitors, PI3K–Akt–mTOR pathway inhibitors and CDK4/6 pathway inhibitors, play vital roles and that have become target of study in preclinical research or clinical trials.
